# The Azo-PMA Nucleic Acid & Protein NanoPore (Azo-PMA NP-NP) Family (TC 1.D.326)

Transporter Classification Database family. Class 1: Channels/Pores; subclass 1.D: Non-Ribosomally Synthesized Channels.

The Azo-PMA Nucleic Acid & Protein NanoPore (Azo-PMA NP-NP) Family Owing to the facile fabrication and surface modification, the cost-effective polymer nanopores are widely employed in unimolecular determination of biomacromolecules and selective sensing of small molecules, nanoparticles and biomarkers (Qi et al. 2025). However, the documented polymer nanochannels are generally microscale in length with low spatial resolution. Qi et al. 2025 synthesized azobenzene side-chain polymer (Azo-PMA) and spin-coated on silicon nitride membranes to obtain a polymer film of nanoscale thickness for further nanopore generation via a controlled dielectric breakdown (CDB) approach. The Azo-PMA nanopores demonstrated good ion transporting activities, pH tolerance and stability in high concentrations of electrolytes with low ionic current noise. The azobenzene-containing polymer nanopores exhibit photo-response upon UV/Vis. light irradiation. The Azo-PMA nanopore devices are utilized for linear and quadruple nucleic acids discrimination, sensing of proteins with distinct shapes and sizes, as well as the single amino acid resolution with good capture rate and sensitivity. We established an unimolecular sensing platform using polymer nanopores for nucleic acid and protein detection with good spatial resolution, which will be an addition for the nanopore-carrier material exploration and applications in potential genomics and proteomics with high spatiotemporal resolution and low cost (Qi et al. 2025).